Organism: Koribacter versatilis (strain Ellin345)

Member: Pyridoxal 5'-phosphate synthase subunit PdxT, gene pdxT (Acid345_1871), UniProt Q1IQH8, EC 4.3.3.6, 3.5.1.2
  aldehydo-D-ribose 5-phosphate + D-glyceraldehyde 3-phosphate + L-glutamine = pyridoxal 5'-phosphate + L-glutamate + phosphate + 3 H2O + H(+) [RHEA:31507]
  L-glutamine + H2O = L-glutamate + NH4(+) [RHEA:15889]
  Evidence for the pathway: by sequence model

Pathway: pyridoxal 5'-phosphate biosynthesis (cofactor biosynthesis) in Koribacter versatilis (strain Ellin345).
